Src-dynamin-synapsin-alpha-adaptin complex
Organism: Rattus norvegicus
Source: CORUM 5.0

Subunits:
- Ap2a2
- Dnm1
- Src
- Syn1